Es2 (MGI:MGI:95431)
Organism: Mus musculus
Type: Gene Ontology causal activity model

Annotated activities:
- Es2 has carboxylesterase activity; occurs in serum [direct assay: PMID 4084216]
- Es2 has carboxylesterase activity; occurs in metanephros [direct assay: PMID 4084216]
- Es2 has hydrolase activity, acting on ester bonds; occurs in liver [direct assay: PMID 8274135]
- Es2 has hydrolase activity, acting on ester bonds [direct assay: PMID 869894]
- Es2 has hydrolase activity, acting on ester bonds; part of obsolete organic substance catabolic process (input ester) [direct assay: PMID 216346]
- Es2 has hydrolase activity, acting on ester bonds; occurs in metanephros [direct assay: PMID 1820020]
Other statements:
- Es2 (located in extracellular region (part of serum)) [direct assay: PMID 4084216]
- Es2 (located in extracellular region) [direct assay: PMID 216346]